C1b-C4a:*-*:C2c+O1a-C2c+O4a
KEGG reaction class RC02561 (atom-type changes at the reaction centre, the different atoms and the matched atoms)

## Substrate-product pairs
* (6E)-8-Hydroxylinalool / (6E)-8-Oxolinalool
* Chanoclavine-I / Chanoclavine-I aldehyde
* (6E)-8-Hydroxygeraniol / (6E)-8-Oxogeraniol
* (6E)-8-Oxogeranial / (6E)-8-Hydroxygeranial
* Germacra-1(10),4,11(13)-trien-12-ol / Germacra-1(10),4,11(13)-trien-12-al
* Artemisinic alcohol / Artemisinic aldehyde

## Reactions
* (6E)-8-Hydroxylinalool + [Reduced NADPH---hemoprotein reductase] + Oxygen <=> (6E)-8-Oxolinalool + [Oxidized NADPH---hemoprotein reductase] + 2 H2O (R09924)
* (6E)-8-Hydroxygeranial + NADP+ <=> (6E)-8-Oxogeranial + NADPH + H+ (R09927)
* (6E)-8-Hydroxygeraniol + NADP+ <=> (6E)-8-Oxogeraniol + NADPH + H+ (R09928)
* Artemisinic alcohol + Oxygen + [Reduced NADPH---hemoprotein reductase] <=> Artemisinic aldehyde + [Oxidized NADPH---hemoprotein reductase] + 2 H2O (R10024)
* Chanoclavine-I + NAD+ <=> Chanoclavine-I aldehyde + NADH + H+ (R10128)
* Germacra-1(10),4,11(13)-trien-12-ol + [Reduced NADPH---hemoprotein reductase] + Oxygen <=> Germacra-1(10),4,11(13)-trien-12-al + [Oxidized NADPH---hemoprotein reductase] + 2 H2O (R12129)

## Pathways
* Indole alkaloid biosynthesis (rn00901)
* Monoterpenoid biosynthesis (rn00902)
* Metabolic pathways (rn01100)
* Biosynthesis of secondary metabolites (rn01110)

## Orthologs
* linalool 8-monooxygenase [EC:1.14.14.84] (K05525)
* chanoclavine-I dehydrogenase [EC:1.1.1.332] (K17746)
* (E)-8-carboxylinalool synthase [EC:1.14.14.-] (K23810)
